Caption: Biosynthetic pathways for phosphatidic acid production. Phosphatidic acid (PA) can be generated by three major routes: (a-b) The de novo synthesis via lysophosphatidic acid (LPA) formation that occurs via two different acylation pathways. (a) The first and main synthesis route is the glycerol 3-phosphate (G3P) pathway. G3P is acylated by a glycerol 3-phosphate acyltransferase (GPAT) to form LPA. (b) The second pathway of LPA formation involves acylation of dihydroxyacetone phosphate (DHAP) by DHAP acyltransferase (DHAP AT) via the 1-acylDHAP (Ac-DHAP) pathway followed by Ac-DHAP reductase-mediated reduction. LPA can then be further acylated by the addition of an unsaturated fatty acid (generally arachidonate) to form PA, via a lysophosphatidic acid acyltransferase (LPAAT). The inverse reaction is mediated by phospholipase A2 (PLA2), which thus converts PA into LPA. Both of these reactions are of particular significance for the geometry of the membrane bilayers, since cone-shaped PA is converted to inverted-cone-shaped LPA (and vice versa), thus facilitating rapid changes in membrane curvature. (c) PA is also formed by the breakdown of other phospholipids, and in particular by the activity of phosphatidylcholine (PC)-specific phospholipase D (PLD). (d) Finally, PA can be dephosphorylated by PA phosphatases (PAPs), to form diacylglycerol (DAG), a strongly conical component of the bilayer, which due to its small and uncharged headgroup, has spontaneous transbilayer movement (flip-flop). The opposite reaction is catalyzed by diacylglycerol kinases (DAGKs). PA and DAG have been shown to be in dynamic equilibrium, and this mechanism can affect the composition and curvature of both leaflets of the bilayer.
Paper: The Structure and Function of Acylglycerophosphate Acyltransferase 4/ Lysophosphatidic Acid Acyltransferase Delta (AGPAT4/LPAATδ). Mikhail A. Zhukovsky, et al. Front Cell Dev Biol. 2019;7:147. PMC6688108, FIGURE 2
Pathway figure: Biosynthetic pathways for phosphatidic acid production
